Organism: Limosilactobacillus reuteri (strain DSM 20016) (Lactobacillus reuteri)

Member: Coproporphyrin III ferrochelatase, gene cpfC (Lreu_1554), UniProt A5VLS3, EC 4.99.1.9
  coproporphyrin III + Fe(2+) => Fe-coproporphyrin III + 2 H(+) [RHEA:49572]
  Location: Cytoplasm
  Evidence for the pathway: by sequence model

Pathway: protoheme biosynthesis (porphyrin-containing compound metabolism) in Limosilactobacillus reuteri (strain DSM 20016) (Lactobacillus reuteri).
